Fe-Mo cofactor biosynthesis in Rhodobacter capsulatus (Rhodopseudomonas capsulata)

Class: Cofactor biosynthesis

Member: FeMo cofactor biosynthesis protein NifB, gene nifB, UniProt P17434, EC 4.-.-.-
  Cofactors: [4Fe-4S] cluster
  Function: Involved in the biosynthesis of the iron-molybdenum cofactor (FeMo-co or M-cluster) found in the dinitrogenase enzyme of the nitrogenase complex in nitrogen-fixing microorganisms. NifB catalyzes the crucial step of radical SAM-dependent carbide insertion that occurs concomitant with the insertion of a 9th sulfur and the rearrangement/coupling of two [4Fe-4S] clusters into a [8Fe-9S-C] cluster, the precursor to the M-cluster.
  Evidence for the pathway: by similarity
Member: Nitrogenase iron-molybdenum cofactor biosynthesis protein NifE, gene nifE, UniProt P19055
  Function: This protein may play a role in the biosynthesis of the prosthetic group of nitrogenase (FeMo cofactor).
Member: Nitrogenase iron-molybdenum cofactor biosynthesis protein NifN, gene nifN, UniProt P19077
  Function: This protein may play a role in the biosynthesis of the prosthetic group of nitrogenase (FeMo cofactor).
